Caption: Molecular networks functionally associated with lipid metabolism and hormone signaling identified by Ingenuity Pathway Analysis (IPA).
Paper: Comparative Transcriptome Analysis Provides Insight into Spatio-Temporal Expression Characteristics and Genetic Regulatory Network in Postnatal Developing Subcutaneous and Visceral Fat of Bama Pig. Yingying Zhang, et al. Front Genet. 2022;13:844833. PMC9008487, F6
Pathway figure: Comparative Transcriptome Analysis Provides Insight into Spatio-Temporal Expression Characteristics and Genetic Regulatory Network in Postnatal Developing Subcutaneous and Visceral Fat of Bama Pig
